Maize Primary Metabolic Network Involving Key Genes and Metabolites Identified in This Study.Metabolites that were not identified in this study are shown in purple
Genetic Determinants of the Network of Primary Metabolism and Their Relationships to Plant Performance in a Maize Recombinant Inbred Line Population. Weiwei Wen, et al. Plant Cell. 2015 Jul;27(7):1839-1856. PMC4531352, F3

A Maize Primary Metabolic Network Involving Key Genes and Metabolites Identified in This Study.Metabolites that were not identified in this study are shown in purple. Candidate genes identified in this study are shown in the respective pathway or under the corresponding associated metabolites. ACOX, acyl-CoA oxidase; AcoT, aconitase; ADH, arogenate dehydrogenase; AGD, diaminopimelate aminotransferase; AGT, alanine glyoxylate aminotransferase; AS, anthranilate synthase component II; AK, aspartate kinase; BAM, β-amylase; CesA, cellulose synthase; DHDPR, dihydrodipicolinate reductase; DST, dihydrolipoamide S-acetyltransferase; FRUCT, β-fructofuranosidase; gpa1, glyceraldehyde-3-phosphate dehydrogenase1; GK, glutamate kinase; HCT, hydroxycinnamoyl-CoA shikimate/quinate hydroxycinnamoyltransferase; HexK, hexokinase; IVD, isovaleryl-CoA-dehydrogenase; MDH, malate dehydrogenase; O2, Opaque2; PDK2, pyruvate dehydrogenase kinase isoform 2; PEP4, phosphoenolpyruvate carboxylase 4; PGM, phosphoglucomutase; PK, pyruvate kinase; SDH, succinate dehydrogenase; SIT, sugar/inositol transporter; SKDH, shikimate dehydrogenase; TDC, tyrosine/DOPA decarboxylase; TH, thioredoxin H-type; THA, threonine aldolase; THS, threonine synthase; 2OGDH, 2-oxoglutarate dehydrogenase.

Possible Homo sapiens genes, matched automatically to the figure's text: PDK2, CS, DST, IVD, AGT, TH
